CDP-diacylglycerol biosynthesis in Sus scrofa (Pig)

Class: Phospholipid metabolism

Sub-pathway: CDP-diacylglycerol from sn-glycerol 3-phosphate
Step 1 of 3: Glycerol-3-phosphate acyltransferase 1, mitochondrial, gene GPAM, UniProt F1S5L4, EC 2.3.1.15
  sn-glycerol 3-phosphate + an acyl-CoA => a 1-acyl-sn-glycero-3-phosphate + CoA [RHEA:15325]
  (9Z,12Z)-octadecadienoyl-CoA + sn-glycerol 3-phosphate => 1-(9Z,12Z)-octadecadienoyl-sn-glycero-3-phosphate + CoA [RHEA:37203]
  sn-glycerol 3-phosphate + (9Z)-octadecenoyl-CoA => 1-(9Z-octadecenoyl)-sn-glycero-3-phosphate + CoA [RHEA:37199]
  sn-glycerol 3-phosphate + octadecanoyl-CoA => 1-octadecanoyl-sn-glycero-3-phosphate + CoA [RHEA:37195]
  sn-glycerol 3-phosphate + hexadecanoyl-CoA => 1-hexadecanoyl-sn-glycero-3-phosphate + CoA [RHEA:35723]
  dodecanoyl-CoA + sn-glycerol 3-phosphate => 1-dodecanoyl-sn-glycerol 3-phosphate + CoA [RHEA:35727]
  1-acyl-sn-glycero-3-phospho-(1'-sn-glycerol) + an acyl-CoA => a 1,2-diacyl-sn-glycero-3-phospho-(1'-sn-glycerol) + CoA [RHEA:33203]
  Location: Mitochondrion outer membrane; Peripheral membrane protein
  Evidence for the pathway: by similarity
